Toll-like receptor 1 (TLR1, UniProt Q15399)

Organism: Homo sapiens

Function:
Participates in the innate immune response to microbial agents. Specifically recognizes diacylated and triacylated lipopeptides. Cooperates with TLR2 to mediate the innate immune response to bacterial lipoproteins or lipopeptides (PubMed:21078852). Forms the activation cluster TLR2:TLR1:CD14 in response to triacylated lipopeptides, this cluster triggers signaling from the cell surface and subsequently is targeted to the Golgi in a lipid-raft dependent pathway (PubMed:16880211). Acts via MYD88 and TRAF6, leading to NF-kappa-B activation, cytokine secretion and the inflammatory response.

Regulation:
[Toll-like receptor 1:Toll-like receptor 2:Toll/interleukin-1 receptor domain-containing adapter protein:Myeloid differentiation primary response protein MyD88] activates (+) Interleukin-1 receptor-associated kinase 4